Phosphatidylinositol 4,5-Diphosphate
Rattus norvegicus, Comparative Toxicogenomics Database, MeSH D019269

Phosphatidylinositol 4,5-Diphosphate affects the activity of protein:
- Trpv1 (PMID 15363968)

Interactions in context:
- NCS1 protein results in increased abundance of and results in increased phosphorylation of Phosphatidylinositol 4,5-Diphosphate (PMID 12471042)
- [Tretinoin co-treated with Phosphatidylinositol 4,5-Diphosphate] results in decreased activity of PRKCA protein (PMID 16114872)
